Organism: Synechococcus sp. (strain CC9902)

Sub-pathway: L-methionine from S-methyl-5-thio-alpha-D-ribose 1-phosphate
Step 1 of 6: Methylthioribose-1-phosphate isomerase, gene mtnA (Syncc9902_1844), UniProt Q3AWF5, EC 5.3.1.23
  5-(methylsulfanyl)-alpha-D-ribose 1-phosphate = 5-(methylsulfanyl)-D-ribulose 1-phosphate [RHEA:19989]
  Function: Catalyzes the interconversion of methylthioribose-1-phosphate (MTR-1-P) into methylthioribulose-1-phosphate (MTRu-1-P).
  Evidence for the pathway: by sequence model
Step 3 of 6: Enolase-phosphatase E1, gene mtnC (Syncc9902_1846), UniProt Q3AWF3, EC 3.1.3.77
  5-methylsulfanyl-2,3-dioxopentyl phosphate + H2O = 1,2-dihydroxy-5-(methylsulfanyl)pent-1-en-3-one + phosphate [RHEA:21700]
  Cofactors: Mg(2+)
  Function: Bifunctional enzyme that catalyzes the enolization of 2,3-diketo-5-methylthiopentyl-1-phosphate (DK-MTP-1-P) into the intermediate 2-hydroxy-3-keto-5-methylthiopentenyl-1-phosphate (HK-MTPenyl-1-P), which is then dephosphorylated to form the acireductone 1,2-dihydroxy-3-keto-5-methylthiopentene (DHK-MTPene).
  Evidence for the pathway: by sequence model
Step 4 of 6: Enolase-phosphatase E1, gene mtnC (Syncc9902_1846), UniProt Q3AWF3, EC 3.1.3.77
  5-methylsulfanyl-2,3-dioxopentyl phosphate + H2O = 1,2-dihydroxy-5-(methylsulfanyl)pent-1-en-3-one + phosphate [RHEA:21700]
  Cofactors: Mg(2+)
  Function: Bifunctional enzyme that catalyzes the enolization of 2,3-diketo-5-methylthiopentyl-1-phosphate (DK-MTP-1-P) into the intermediate 2-hydroxy-3-keto-5-methylthiopentenyl-1-phosphate (HK-MTPenyl-1-P), which is then dephosphorylated to form the acireductone 1,2-dihydroxy-3-keto-5-methylthiopentene (DHK-MTPene).
  Evidence for the pathway: by sequence model
Step 5 of 6: Acireductone dioxygenase, gene mtnD (Syncc9902_0651), UniProt Q3AZ58, EC 1.13.11.54, 1.13.11.53
  1,2-dihydroxy-5-(methylsulfanyl)pent-1-en-3-one + O2 = 3-(methylsulfanyl)propanoate + CO + formate + 2 H(+) [RHEA:14161]
  1,2-dihydroxy-5-(methylsulfanyl)pent-1-en-3-one + O2 = 4-methylsulfanyl-2-oxobutanoate + formate + 2 H(+) [RHEA:24504]
  Cofactors: Fe(2+), Ni(2+)
  Function: Catalyzes 2 different reactions between oxygen and the acireductone 1,2-dihydroxy-3-keto-5-methylthiopentene (DHK-MTPene) depending upon the metal bound in the active site. Fe-containing acireductone dioxygenase (Fe-ARD) produces formate and 2-keto-4-methylthiobutyrate (KMTB), the alpha-ketoacid precursor of methionine in the methionine recycle pathway. Ni-containing acireductone dioxygenase (Ni-ARD) produces methylthiopropionate, carbon monoxide and formate, and does not lie on the methionine recycle pathway.
  Evidence for the pathway: by sequence model

Pathway: L-methionine biosynthesis via salvage pathway (amino-acid biosynthesis) in Synechococcus sp. (strain CC9902).
